naltrindole benzofuran
organism not stated, Comparative Toxicogenomics Database, MeSH C068868

Interactions in context:
- naltrindole benzofuran binds to and results in decreased activity of DRD2 protein (PMID 19482038)
